Candidate Homo sapiens genes, from OCR of the figure and alias matching: IL1B, ACE2, ADAM17

Caption: Schematic overview of the molecular mechanisms related to SARS-CoV-2 and S protein effect on vascular dysfunction and BBB disruption. Vascular cells and pericytes of the BBB can be activated by SARS-CoV-2 infection or by the binding of the spike protein to ACE2 and b-integrin receptors. The imbalance of the RAS pathway mediated by ACE2 downmodulation can lead to activation of the Ang II/AT1R axis. Both AT1R activation and viral infection itself can trigger several intracellular signaling, such as Ca2+ influx and activation of TMEM16F-scramblase and externalization of PtdSer to the outer cell membrane, culminating in the activation of ADAM17. The ADAM17 sheddase activity, together with AT1R-mediated RAGE activation may play a preponderant role in the inflammatory process by activating inflammatory factors such as NOTCH and NF-kB proteins, which in turn can lead to the production of pro-inflammatory factors such as TNF-α, IL-6, R-IL6, IL1-β. Figure created with BioRender.com
Paper: Unraveling the SARS-CoV-2 spike protein long-term effect on neuro-PASC. Filipe Menezes, et al. Front Cell Neurosci. 2024;18(NA). PMC11688492, F2
Pathway figure: The molecular mechanisms related to SARS-CoV-2 and S protein effect on vascular dysfunction and BBB disruption
